Losartan Drug Metabolism Action Pathway (SMP0143122)

Organism: Homo sapiens
Category: Metabolite Pathway / Drug Action

Compounds and other labels in the diagram
Losartan